L-threonine degradation via oxydo-reductase pathway in Vibrio vulnificus (strain CMCP6)

Class: Amino-acid degradation

Sub-pathway: glycine from L-threonine
Step 1 of 2: L-threonine 3-dehydrogenase, gene tdh (VV2_1485), UniProt Q8D442, EC 1.1.1.103
  L-threonine + NAD(+) = (2S)-2-amino-3-oxobutanoate + NADH + H(+) [RHEA:13161]
  Cofactors: Zn(2+)
  Location: Cytoplasm
  Function: Catalyzes the NAD(+)-dependent oxidation of L-threonine to 2-amino-3-ketobutyrate.
  Evidence for the pathway: by sequence model
